Tricarboxylic acid cycle in Sulfurihydrogenibium sp. (strain YO3AOP1)

Class: Carbohydrate metabolism

Sub-pathway: succinate from succinyl-CoA (ligase route)
Step 1 of 1: Succinate--CoA ligase [ADP-forming] subunit beta, gene sucC (SYO3AOP1_0620), UniProt B2V8I4, EC 6.2.1.5
  succinyl-CoA + ADP + phosphate => succinate + ATP + CoA [RHEA:17661]
  succinyl-CoA + GDP + phosphate => GTP + succinate + CoA [RHEA:22120]
  Cofactors: Mg(2+)
  Function: Succinyl-CoA synthetase functions in the citric acid cycle (TCA), coupling the hydrolysis of succinyl-CoA to the synthesis of either ATP or GTP and thus represents the only step of substrate-level phosphorylation in the TCA. The beta subunit provides nucleotide specificity of the enzyme and binds the substrate succinate, while the binding sites for coenzyme A and phosphate are found in the alpha subunit.
  Evidence for the pathway: by sequence model
